L-arabinose degradation via L-arabinitol in Aspergillus clavatus (strain ATCC 1007 / CBS 513.65 / DSM 816 / NCTC 3887 / NRRL 1 / QM 1276 / 107)

Class: Carbohydrate degradation

Sub-pathway: D-xylulose 5-phosphate from L-arabinose (fungal route)
Step 4 of 5: Probable D-xylulose reductase A, gene xdhA, UniProt A1CFY8, EC 1.1.1.9
  xylitol + NAD(+) = D-xylulose + NADH + H(+) [RHEA:20433]
  Cofactors: Zn(2+)
  Function: Xylitol dehydrogenase which catalyzes the conversion of xylitol to D-xylulose. Xylose is a major component of hemicelluloses such as xylan. Most fungi utilize D-xylose via three enzymatic reactions, xylose reductase (XR), xylitol dehydrogenase (XDH), and xylulokinase, to form xylulose 5-phosphate, which enters pentose phosphate pathway (By similarity).
